Organism: Natronomonas pharaonis (strain ATCC 35678 / DSM 2160 / CIP 103997 / JCM 8858 / NBRC 14720 / NCIMB 2260 / Gabara) (Halobacterium pharaonis)

Member: GTP cyclohydrolase MptA, gene mptA (NP_2514A), UniProt Q3IR95, EC 3.5.4.39
  GTP + H2O = 7,8-dihydroneopterin 2',3'-cyclic phosphate + formate + diphosphate + H(+) [RHEA:25860]
  Cofactors: Fe(2+)
  Evidence for the pathway: by sequence model

Pathway: 5,6,7,8-tetrahydromethanopterin biosynthesis (cofactor biosynthesis) in Natronomonas pharaonis (strain ATCC 35678 / DSM 2160 / CIP 103997 / JCM 8858 / NBRC 14720 / NCIMB 2260 / Gabara) (Halobacterium pharaonis).
